Text mining of the figure suggests these Homo sapiens genes: CD4, SIRPA, CALR, EIF2AK3, CD47, TOE1, ELL
Text mining of the figure suggests these Mus musculus genes: Cd4, Sirpa, Calr, Eif2ak3, Cd47, Toe1, Ell, El1

Caption: Proposed role of the immunogenic cell death in pemphigus foliaceus. 1: Keratinocytes exposed to exogenous PF risk factors, such as mosquito saliva (, ), ultraviolet irradiation (), and thiol molecules (), present several stress-derived peptides through HLA class I molecules. These peptides are recognized by cytotoxic T CD8+ cells and natural killer (NK) cells, which launch the immunogenic pathway. 2: This pathway induces damage-associated molecular patterns, including membrane exposure of CALR (). CALR is transported from the endoplasmic reticulum to the outer cell membrane (), a process mediated by EIF2AK3 (). Calreticulin then interacts with SIRPA on the surface of dendritic cells, giving it a signal known as “eat me,” responsible for stimulating phagocytosis (). Relaying the opposite signal is CD47, an outer surface membrane protein that also interacts with SIRPA and antagonizes the activity of CALR, inhibiting phagocytosis (). We hypothesize that in PF the “eat me” signals prevail over the “don't eat me” signals, increasing the phagocytosis of keratinocyte debris by dendritic cells. 3: Dendritic cells then present keratinocyte peptides, as those derived from desmoglein 1, to T helper cells. 4: T lymphocytes stimulate auto-antibody production by B lymphocytes. 5: The immunogenic cell death process initiated by exogenous stimuli also activates an adaptive immune response, which includes recruitment, and activation of both cytotoxic T lymphocytes and natural killer cells.
Paper: Condemned or Not to Die? Gene Polymorphisms Associated With Cell Death in Pemphigus Foliaceus. Valéria Bumiller-Bini, et al. Front Immunol. 2019;10:2416. PMC6813369, F2
Pathway figure: Proposed role of the immunogenic cell death in pemphigus foliaceus
